# Triaziquone
KEGG compound C19542
Also called: Tris(aziridinyl)-para-benzoquinone

Properties
* Formula: C12H13N3O2
* Exact mass: 231.1008
* Mol weight: 231.25

Comment
* Same as: D07254

Cross-references
* CAS: 68-76-8
* PubChem: 124490214
* ChEBI: 27090
